Pathway figure: Transcriptome and proteome profiling reveals stress-induced expression signatures of imiquimod-treated Tasmanian devil facial tumor disease (DFTD) cells
Paper: Transcriptome and proteome profiling reveals stress-induced expression signatures of imiquimod-treated Tasmanian devil facial tumor disease (DFTD) cells. Amanda L. Patchett, et al. Oncotarget. 2018 Mar 23;9(22):15895-15914. PMC5882306, F5
Possible Homo sapiens genes, matched automatically to the figure's text: ORC3, CDT1, CDC6, ORC2, ORC6, ORC4, CDC45, DBF4, CDC7, ORC1

Caption: C5065 DFT1 cells were treated with imiquimod at 60 μg/ml for 24 h. The transcriptome of treated and untreated cells was analysed by RNA-seq and IPA was used to predict canonical pathways regulated by imiquimod treatment. The highly regulated pathway ‘Cell cycle control of chromosomal replication’ is shown. Up-regulated genes are coloured red and down-regulated genes are coloured blue.
